Organism: Homo sapiens

Regulation collected from pathway and interaction resources:
WNT2 (Protein Wnt-2) acts on [this complex] [CellChatDB, CellPhoneDB, Cellinker, ICELLNET; PMID 23209147, 24032637, 35303793]
WNT2B (Protein Wnt-2b) acts on [this complex] [CellChatDB, CellPhoneDB, Cellinker, ICELLNET; PMID 23209147, 24032637, 35303793]
WNT7B (Protein Wnt-7b) acts on [this complex] [CellChatDB, CellPhoneDB, Cellinker, ICELLNET; PMID 23209147, 24032637, 35303793]
WNT1 (Proto-oncogene Wnt-1) acts on [this complex] [CellChatDB, CellPhoneDB, Cellinker, ICELLNET; PMID 23209147, 28733458]
WNT3 (Proto-oncogene Wnt-3) acts on [this complex] [CellChatDB, CellPhoneDB, Cellinker, ICELLNET; PMID 23209147, 28733458]
WNT3A (Protein Wnt-3a) acts on [this complex] [CellChatDB, CellPhoneDB, Cellinker, ICELLNET; PMID 23209147, 28733458]
WNT9A (Protein Wnt-9a) acts on [this complex] [CellChatDB, CellPhoneDB, Cellinker, ICELLNET; PMID 23209147, 28733458]
WNT9B (Protein Wnt-9b) acts on [this complex] [CellChatDB, CellPhoneDB, Cellinker, ICELLNET; PMID 23209147, 28733458]
WNT10A (Protein Wnt-10a) acts on [this complex] [CellChatDB, Cellinker; PMID 23209147]
WNT10B (Protein Wnt-10b) acts on [this complex] [CellChatDB, Cellinker; PMID 23209147]
WNT16 (Protein Wnt-16) acts on [this complex] [CellChatDB, CellPhoneDB, Cellinker; PMID 23209147]
WNT4 (Protein Wnt-4) acts on [this complex] [CellChatDB, CellPhoneDB, Cellinker; PMID 23209147]
WNT5B (Protein Wnt-5b) acts on [this complex] [CellPhoneDB, ICELLNET; PMID 34017835]
WNT6 (Protein Wnt-6) acts on [this complex] [CellChatDB, CellPhoneDB, Cellinker; PMID 23209147]
WNT7A (Protein Wnt-7a) acts on [this complex] [CellChatDB, CellPhoneDB, Cellinker; PMID 23209147]
WNT8A (Protein Wnt-8a) acts on [this complex] [CellChatDB, CellPhoneDB, Cellinker; PMID 23209147]
WNT8B (Protein Wnt-8b) acts on [this complex] [CellChatDB, CellPhoneDB, Cellinker; PMID 23209147]
Signalling regulators without a cited paper, each inhibits [this complex]: APCDD1, RNF43, ZNRF3 [CellChatDB-cofactors]
Signalling regulators without a cited paper, each activates [this complex]: BAMBI [CellChatDB-cofactors]

Intercellular roles and location: cell surface, cell surface ligand, intracellular, plasma membrane, receptor, transmembrane

Target: FZD4+LRP6
Identifier: complex of O75581_Q9ULV1